Curated model of A. baumannii AYE (BioModels MODEL2406250007): Biosynthesis of steroids
Organism: Acinetobacter baumannii AYE
10 reactions and 7 genes.

1. 1-deoxy-D-xylulose 5-phosphate synthase (DXPS), EC 2.2.1.7
   Glyceraldehyde 3-phosphate + H+ + Pyruvate -> CO2 + 1-deoxy-D-xylulose 5-phosphate  (cytosol)
   Genes: ABAYE_RS02420

2. 1-deoxy-D-xylulose reductoisomerase (DXPRIi), EC 1.1.1.267
   1-deoxy-D-xylulose 5-phosphate + H+ + Nicotinamide adenine dinucleotide phosphate - reduced -> 2-C-methyl-D-erythritol 4-phosphate + Nicotinamide adenine dinucleotide phosphate  (cytosol)
   Genes: ABAYE_RS08245

3. 2-C-methyl-D-erythritol 4-phosphate cytidylyltransferase (MEPCT), EC 2.7.7.60
   2-C-methyl-D-erythritol 4-phosphate + CTP + H+ -> 4-(cytidine 5'-diphospho)-2-C-methyl-D-erythritol + Diphosphate  (cytosol)
   Genes: ABAYE_RS08685

4. 2-C-methyl-D-erythritol 2,4-cyclodiphosphate synthase (MECDPS), EC 4.6.1.12
   2-phospho-4-(cytidine 5'-diphospho)-2-C-methyl-D-erythritol -> 2-C-methyl-D-erythritol 2,4-cyclodiphosphate + CMP  (cytosol)
   Genes: ABAYE_RS08190

5. 2C-methyl-D-erythritol 2,4 cyclodiphosphate dehydratase (MECDPDH2)
   2-C-methyl-D-erythritol 2,4-cyclodiphosphate + Nicotinamide adenine dinucleotide - reduced -> 1-hydroxy-2-methyl-2-(E)-butenyl 4-diphosphate + H2O + Nicotinamide adenine dinucleotide  (cytosol)
   Genes: ABAYE_RS16240

6. 1-hydroxy-2-methyl-2-(E)-butenyl 4-diphosphate reductase (ipdp) (IPDPS), EC 1.17.1.2
   1-hydroxy-2-methyl-2-(E)-butenyl 4-diphosphate + H+ + Nicotinamide adenine dinucleotide - reduced -> H2O + Isopentenyl diphosphate + Nicotinamide adenine dinucleotide  (cytosol)
   Genes: ABAYE_RS02095

7. Geranylgeranyltranstransferase (GGTT), EC 2.5.1.81
   Geranylgeranyl diphosphate + Isopentenyl diphosphate -> All trans Pentaprenyl diphosphate + Diphosphate  (cytosol)

8. Trans-hexaprenyltranstransferase (HEXTT), EC 2.5.1.-
   All trans Hexaprenyl diphosphate + Isopentenyl diphosphate -> All-trans-Heptaprenyl diphosphate + Diphosphate  (cytosol)

9. Dimethylallyltranstransferase (DMATT), EC 2.5.1.1
   Dimethylallyl diphosphate + Isopentenyl diphosphate -> Geranyl diphosphate + Diphosphate  (cytosol)
   Genes: ABAYE_RS04165

10. Geranyltranstransferase (GRTT), EC 2.5.1.10
   Geranyl diphosphate + Isopentenyl diphosphate -> Farnesyl diphosphate + Diphosphate  (cytosol)
   Genes: ABAYE_RS04165